Images of the protein processing in the endoplasmic reticulum pathways enriched among the imported differentially expressed genes (DEGs) identified from the lipopolysaccharide (LPS) vs
Metformin-Enhanced Secretome from Periodontal Ligament Stem Cells Promotes Functional Recovery in an Inflamed Periodontal Model: In Vitro Study. Han Na Suh, et al. J Funct Biomater. 2025 May;16(5). PMC12112599, F7

Images of the protein processing in the endoplasmic reticulum pathways enriched among the imported differentially expressed genes (DEGs) identified from the lipopolysaccharide (LPS) vs. LPS + Met-CM comparison. The red stars indicate key genes

Text mining of the figure suggests these Homo sapiens genes: SEC13, SEC62, SEC63, HLA-DRB1, 100187907, SVIP, PAG1, UFD1, BAX, ATF6, ELF2, WFS1, CASP12, ATF4, SELL, SKP1
